Irgm2: innate immunity interactions
Curated in InnateDB. Organism: Mus musculus.

Iigp1 interacts with Irgm2 (physical association). two hybrid, PMID 18772884
Stat4 interacts with Irgm2 (transcriptional regulation; Irgm2 dna). chromatin immunoprecipitation array, CD4-positive helper T cell, PMID 19710469
Tgtp1 interacts with Irgm2 (physical association). two hybrid, PMID 18772884